Pathway figure: High Expression of Interferon Pathway Genes CXCL10 and STAT2 Is Associated with Activated T-Cell Signature and Better Outcome of Oral Cancer Patients
Paper: High Expression of Interferon Pathway Genes CXCL10 and STAT2 Is Associated with Activated T-Cell Signature and Better Outcome of Oral Cancer Patients. Yun-Cian Huang, et al. J Pers Med. 2022 Feb;12(2):140. PMC8877377, F1
Text mining of the figure suggests these Homo sapiens genes: SET, STAT2, CXCL10

Caption: The study pipeline. T, tumor. N, normal. GSEA, gene set enrichment analysis. GOBP, Gene Ontology Biological Process.
